Alterations in DNA Methylation May Be the Key to Early Detection and Treatment of Schistosomal Bladder Cancer
Alterations in DNA Methylation May Be the Key to Early Detection and Treatment of Schistosomal Bladder Cancer. Simon L. Conti, et al. PLoS Negl Trop Dis. 2015 Jun;9(6):e0003696. PMC4456143, F2

Differentially methylated gene members of the Wnt signaling pathway are circled in red. Note that Wif1, a tumor suppressor gene implicated in bladder carcinogenesis, is differentially methylated and sits far upstream along the Wnt pathway. Figure generated using DAVID (http://david.abcc.ncifcrf.gov/).

Text mining of the figure suggests these Homo sapiens genes: CTNNB1, GSK3B, APC, LRP6, LRP5, SOST
